Text mining of the figure suggests these Homo sapiens genes: RHOA, ROCK1, ROCK2, FHL2, SRF

Caption: Role of Rho/ROCK in cardiac hypertrophy. Pharmacological studies using ROCK inhibitors have shown that Rho/ROCK pathway mediates pathological cardiac hypertrophy in response to angiotensin II infusion and thoracic aorta constriction. Recent genetic mouse models have revealed that ROCK2, but not ROCK1, mediates cardiomyocyte hypertrophy. ROCK2 activates SRF and ERK through inhibition of FHL2. Both ROCK1 and ROCK2 contribute to myocyte apoptosis and interstitial fibrosis in pathological cardiac hypertrophy. ERK, extracellular signal-regulated mitogen-activated protein kinase; FHL2, four-and-a-half LIM-only protein-2; SRF, serum response factor.
Paper: Rho/Rho-Associated Coiled-Coil Forming Kinase Pathway as Therapeutic Targets for Statins in Atherosclerosis. Naoki Sawada, et al. Antioxid Redox Signal. 2014 Mar 10;20(8):1251-1267. PMC3934442, F5
Pathway figure: Rho/Rho-Associated Coiled-Coil Forming Kinase Pathway as Therapeutic Targets for Statins in Atherosclerosis
